MNXR172941: peptide-N(4)-(N-acetyl-beta-glucosaminyl)asparagine amidase

Reaction: Man3Gal3GlcNAc5NeuAc3 (MNXM1100235) + Leu-Asp-Asp-Ser-Arg (MNXM1100236) + NH4(+) (MNXM729302) = Fetuin glycopeptide I (MNXM1100237) + H2O (WATER)
Not balanced or not checked.
EC numbers: 3.5.1.52 (peptide-N(4)-(N-acetyl-beta-glucosaminyl)asparagine amidase)

The same reaction in each source database:
- SABIO-RK 15170: H2O + Fetuin glycopeptide I = NH3 + Man3Gal3GlcNAc5NeuAc3 + Leu-Asp-Asp-Ser-Arg
